HIGD1A: pathway-derived functional interactions
Reactome functional interaction network. Organism: Homo sapiens.

HIGD1A acts on [activation] CMC1, COA1, COA3, COX14, COX4I1, COX4I2, COX5A, COX6A1, COX6A2, COX6B1, COX6B2, COX6C, COX7A1, COX7A2, COX7A2L, COX7B, COX7C, COX8A, COX8C, MT-CO1, MT-CO2, MT-CO3, NDUFA4, SMIM20, SURF1.
HIGD1A is acted on by [expression control] HIF1A.
HIGD1A is functionally linked, without direction, to [same reaction] HIGD2A, RAB5IF.